# Transcription elongation factor GreB (greB, b3406, UniProt P30128)

Organism: Escherichia coli K-12 MG1655
General function: regulation of DNA-templated transcription, elongation
Specific function: Necessary for efficient RNA polymerase transcription elongation past template-encoded arresting sites. The arresting sites in DNA have the property of trapping a certain fraction of elongating RNA polymerases that pass through, resulting in locked ternary complexes. Cleavage of the nascent transcript by cleavage factors such as GreA or GreB allows the resumption of elongation from the new 3'terminus. GreB releases sequences of up to 9 nucleotides in length.

## Gene Ontology
Function: DNA binding; DNA-templated transcription, initiation; positive regulation of mRNA cleavage; regulation of DNA-templated transcription, elongation